New Strategies and Combinations to Improve Outcomes in Immunotherapy in Metastatic Non-Small-Cell Lung Cancer
New Strategies and Combinations to Improve Outcomes in Immunotherapy in Metastatic Non-Small-Cell Lung Cancer. Lucy Corke, et al. Curr Oncol. 2022 Jan;29(1):38-55. PMC8774728, F1

T-cell tumor response and interactions within the tumor immune microenvironment (TIME). Priming of T cells begins with presentation of tumor antigen to naïve T cells via antigen-presenting cells within draining lymph nodes (and potentially in tumor lymphoid structures, TLS) (1). Activation occurs when T-cell receptors (TCR) recognize their specific peptide antigen presented by MHC and in the presence of co-stimulation signaling between CD28 and CD80/86, with additional co-stimulation from inflammatory cytokines (2). Activated T cells undergo expansion and then traffic to the tumor where they can engage in direct cytotoxicity against tumor cells presenting cognate antigen via MHC. Tumor immune microenvironments can be conceptualised as “hot”, “cold” or “immune excluded” (3). “Hot” or inflamed TIME contain abundant CTLs and other immune cell populations (dendritic cells, NK cells) associated with anti-tumor immunity and expression of inhibitory checkpoints, and thus are more likely to respond to checkpoint inhibition resulting in tumor cell death. “Cold” tumors by contrast contain more immunosuppressive cell populations such as Tregs, TAMs, MDSCs. Immune-excluded tumors contain inflammatory immune infiltrate which is unable to penetrate into the TIME due to stromal populations and secreted factors such as TGF-β and VEGF. These latter two tumor environments are poorly responsive to checkpoint inhibition alone and new combination therapies are being investigated. Immunotherapeutic approaches include (A) blockade of inhibitory checkpoints, (B) stimulation of co-stimulatory checkpoints, (C) priming strategies to increase effective T-cell activation through stimulation of the innate immune system (e.g., radiation, oncolytic viral therapy and STING pathway agonists), (D) targeting immunomodulators (e.g., VEGF, TGF-β) and (E) introduction of primed or engineered T cells via adoptive cell therapy. CTL, cytotoxic T lymphocyte; DAMP, damage-associated molecular patterns; IDO, indole 2,3-dioxygenase; LAG-3, lymphocyte-activation gene 3; MDSC, myeloid-derived suppressor cell; MHC, major histocompatibility complex; PAMP, pathogen-associated molecular patterns; STING, stimulator of interferon genes; TAM, tumor-associated macrophage; TGF-β, transforming growth factor beta; TIGIT, T-cell immunoreceptor with Ig and ITIM domains; TIM-3, T-cell immunoglobulin and mucin-domain-containing molecule 3; TLR, Toll-like receptor; VEGF, vascular endothelial growth factor. Adapted from “Tumor-Specific T cell Induction and Function”, by BioRender.com (2020). Retrieved from https://app.biorender.com/biorender-templates, accessed on 10 September 2021.

Possible Homo sapiens genes, matched automatically to the figure's text: TIGIT, CGAS, IFNG, TAM, CD28, CD80
